EC 1.13.11.30: stizolobinate synthase (BRENDA)
Reaction: L-Dopa + O2 = 5-(L-alanin-3-yl)-2-hydroxy-cis,cis-muconate 6-semialdehyde
Class: Oxidoreductases > Acting on single donors with incorporation of molecular oxygen (oxygenases) > With incorporation of two atoms of oxygen
KEGG pathways: Tyrosine metabolism
MetaCyc pathways: lincomycin A biosynthesis; sibiromycin biosynthesis

Protein:
- Stizolobium hassjoo [Saito 1978, Saito 1976]

Natural substrates and products:
- 3,4-dihydroxy-L-phenylalanine + O2 -> 5-(L-alanin-3-yl)-2-hydroxy-cis,cis-muconate 6-semialdehyde; Stizolobium hassjoo [Saito 1978, Saito 1976]

Substrates and products:
- 3,4-dihydroxy-L-phenylalanine + O2 -> 5-(L-alanin-3-yl)-2-hydroxy-cis,cis-muconate 6-semialdehyde (product: undergoes ring closure and oxidation to stizolobinate with NAD(P)+ as acceptor); Stizolobium hassjoo [Saito 1978, Saito 1976]
- 5-(L-alanin-3-yl)-2-hydroxy-cis,cis-muconate 6-semialdehyde + NADP+ <=> stizolobinate + NADPH + H+; Stizolobium hassjoo [Saito 1978]

Cofactors:
- NAD+; Stizolobium hassjoo [Saito 1976]
- NAD+ (required for reaction, less efficient than NADP+); Stizolobium hassjoo [Saito 1978]
- NADP+ (required for reaction); Stizolobium hassjoo [Saito 1978, Saito 1976]

Metals and ions:
- Zn2+ (activation); Stizolobium hassjoo [Saito 1978]

Inhibitors (-):
- 8-Hydroxyquinoline-5-sulfonate (90% inhibition at 0.1 mM); Stizolobium hassjoo [Saito 1978]
- Al3+ (95% inhibition at 0.1 mM); Stizolobium hassjoo [Saito 1978]
- alpha,alpha'-dipyridyl (70% inhibition at 0.1 mM); Stizolobium hassjoo [Saito 1978]
- Co2+ (85% inhibition at 0.1 mM); Stizolobium hassjoo [Saito 1978]
- Cu2+ (85% inhibition at 0.1 mM); Stizolobium hassjoo [Saito 1978]
- Fe2+ (75% inhibition at 0.1 mM); Stizolobium hassjoo [Saito 1978]
- Fe3+ (95% inhibition at 0.1 mM); Stizolobium hassjoo [Saito 1978]
- glutathione (70% inhibition at 0.1 mM); Stizolobium hassjoo [Saito 1978]
- iodoacetate (55% inhibition at 0.1 mM); Stizolobium hassjoo [Saito 1978]
- KCN (85% inhibition at 0.1 mM); Stizolobium hassjoo [Saito 1978]
- Mg2+ (65% inhibition at 0.1 mM); Stizolobium hassjoo [Saito 1978]
- Mn2+ (95% inhibition at 0.1 mM); Stizolobium hassjoo [Saito 1978]
- Mo6+ (80% inhibition at 0.1 mM); Stizolobium hassjoo [Saito 1978]
- N-ethylmaleimide (35% inhibition at 0.1 mM); Stizolobium hassjoo [Saito 1978]
- Neocuproine (50% inhibition at 0.1 mM); Stizolobium hassjoo [Saito 1978]
- o-phenanthroline (90% inhibition at 0.1 mM); Stizolobium hassjoo [Saito 1978]
- p-chloromercuribenzoate (70% inhibition at 0.1 mM); Stizolobium hassjoo [Saito 1978]
- Salicylaldoxime (65% inhibition at 0.1 mM); Stizolobium hassjoo [Saito 1978]

KM:
- 0.00026 mM for NADP+; Stizolobium hassjoo [Saito 1978]
- 1.67 mM for 3,4-dihydroxyphenylalanine; Stizolobium hassjoo [Saito 1978]

Specific activity:
- 0.031 µmol/min/mg; Stizolobium hassjoo [Saito 1978]

Source tissue:
- seedling; Stizolobium hassjoo [Saito 1978]
- seedling (etiolated); Stizolobium hassjoo [Saito 1976]

Molecular weight:
- 45000 Da (gel filtration); Stizolobium hassjoo [Saito 1978]

pH optimum:
- 7.6; Stizolobium hassjoo [Saito 1978]

Stability:
- DTT stabilizes; Stizolobium hassjoo [Saito 1978]

Storage:
- -20°C, 0.1 mM DTT, nitrogen atmosphere, stable for 3 months; Stizolobium hassjoo [Saito 1978]
- 30°C, purified enzyme, half life of 3-5 h; Stizolobium hassjoo [Saito 1978]

References:
[Saito 1978] Saito, K.; Komamine, A. Biosynthesis of stizolobinic acid and stizolobic acid in higher plants (1978), Eur. J. Biochem., 82, 385-392.
[Saito 1976] Saito, K.; Komamine, A. Biosynthesis of stizolobinic acid and stizolobic acid in higher plants. An enzyme system(s) catalyzing the conversion of dihydroxyphenylalanine into stizolobinic acid and stizolobic acid from etiolated seedlings of Stizolobium hassjoo (1976), Eur. J. Biochem., 68, 237-243.